WAY 100135
organism not stated, Comparative Toxicogenomics Database, MeSH C081293

Interactions in context:
- WAY 100135 binds to and results in decreased activity of HTR1A protein (PMID 16047547, 18585397, 19352073)
- WAY 100135 binds to and results in increased activity of HTR1A protein (PMID 12398907)
